clavulone II
Homo sapiens, Comparative Toxicogenomics Database, MeSH C057741

Clavulone II results in decreased expression of protein:
- CCND1, MCL1 (PMID 15920677)

Clavulone II results in increased expression of protein:
- BAX (PMID 15920677)

Clavulone II results in increased cleavage of protein:
- BID (PMID 15920677)

Clavulone II results in increased activity of protein:
- CASP3 (PMID 15920677)

Interactions in context:
- clavulone II results in increased cleavage of and results in increased activity of CASP8 protein (PMID 15920677)
- clavulone II results in increased cleavage of and results in increased activity of CASP9 protein (PMID 15920677)
